SLC6A13
Type: protein
Organism: Homo sapiens
Identifier: Q9NSD5
Protein name: Sodium- and chloride-dependent GABA transporter 2

Curated causal relations that act on it:
85375-15-1 (chemical) down-regulates SLC6A13 by chemical inhibition.
  Evidence (Other; Homo sapiens; Selleck)